EC 2.3.1.78: heparan-alpha-glucosaminide N-acetyltransferase (BRENDA) (part 2 of 2)
Reaction: acetyl-CoA + heparan sulfate alpha-D-glucosaminide = CoA + heparan sulfate N-acetyl-alpha-D-glucosaminide

Fedele, A.O.; Isenmann, S.; Kamei, M.; Snel, M.F.; Trim, P.J.; Proud, C.G.; Hopwood, J.J. Lysosomal N-acetyltransferase interacts with ALIX and is detected in extracellular vesicles (2018), Biochim. Biophys. Acta, 1865, 1451-1464 .
Organisms: Homo sapiens
Protein: HGSNAT (Q68CP4)
Function: physiological function (mutation of a putative LYPXnL-based binding site within HGSNAT for the V-domain of ALIX ablates association of HGSNAT with ALIX, posttranslational maturation, and transport through the endolysosomal network. A mutation within the V-domain of ALIX demonstrates enhanced HGSNAT association. HGSNAT still coimmunoprecipitates with truncations of ALIX lacking the V-domain. Knockdown of ALIX does not inhibit HGSNAT trafficking through the endo-lysosomal network)
Localisation: endosome (HGSNAT coimmunoprecipitates with antibodies to ALIX, which is associated with the endosomal sorting complexes required for transport proteins); lysosome
Source tissue: fibroblast (primary fibroblast); urine (extracellular vesicles isolated from urine)
Variants: mutation of a putative LYPXnL-based binding site within HGSNAT for the V-domain of ALIX ablates association of HGSNAT with ALIX, posttranslational maturation, and transport through the endolysosomal network
Cloning: expression in HEK-293 and HEK-293T cell
Names used: HGSNAT

Choi, Y.; Tuzikov, A.; Ovchinnikova, T.; Bovin, N.; Pshezhetsky, A. Novel direct assay for acetyl-CoA alpha-glucosaminide N-acetyltransferase using BODIPY-glucosamine as a substrate (2016), JIMD Rep., 28, 11-18 .
Organisms: Homo sapiens
Protein: HGSNAT (Q68CP4)
Substrates and products: acetyl-CoA + BODIPY-beta-D-glucosaminide -> CoA + BODIPY-N-acetyl-beta-D-glucosaminide
Inhibitors (-): D-glucosamine
Ki: 0.26 mM for D-glucosamine (pH 6.5, 37°C)
pH optimum: 6.5
Cloning: expression in COS-7 cell
Application: analysis (direct method to assay HGSNAT enzymatic activity using fluorescent BODIPY-glucosamine as a substrate. The assay is specific and potentially applicable for the biochemical diagnosis of mucopolysaccharidosis III type and high-throughput screening for HGSNAT inhibitors)